SynGO synapse annotation of Reln
Organism: Rattus norvegicus
Type: Gene Ontology causal activity model
Rationale: Reelin (RELN) increases spontaneous neurotransmitter release by selectively mobilizing VAMP7 containing synaptic vesicles (and leaves vesicles harboring other vesicular SNAREs relatively unaffected). Reelin increases the frequency of spontaneous neurotransmission (Fig. 1), selectively augments spontaneous SV trafficking without altering the properties of evoked neurotransmission (Fig. 2) and Reelin-induced increase in spontaneous release requires SNAP-25 but not syb2 (Fig. 4). Figure 6: Dual color analysis of vesicular SNARE trafficking reveals that VAMP7 specifically responds to Reelin application. "Reelin could selectively increase the rate of trafficking of VAMP7-pHluorin-containing vesicles, while syb2-mOrange labeled vesicles in the same boutons were unaffected (Figure 6E and F). Collectively, these data demonstrate that within a given presynaptic terminal, Reelin selectively mobilizes a subset of VAMP7-containing SVs and leaves vesicles harboring other vesicular SNAREs relatively unaffected." Figure 7: VAMP7 knockdown is necessary and sufficient to abolish the effect of Reelin. "To further examine whether VAMP7 expression is indeed required for the effect of Reelin on spontaneous neurotransmitter release, we infected neurons with shRNA constructs directed against VAMP7, VAMP4 or vti1a" "Uninfected control neurons and neurons infected with the vti1a- and VAMP4-KD constructs still responded to Reelin (Figure 7C-F, I), while knockdown of VAMP7 using either the VAMP7-KD3 or VAMP7-KD4 construct abolished the effect of Reelin" "Taken together, these results provide further support that Reelin mobilizes a specific subset of SVs containing VAMP7 to facilitate spontaneous neurotransmission.". Experimental description: M&M: "Dissociated hippocampal cultures were prepared from postnatal day 0-3 Sprague Dawley rats of either sex as described previously (Kavalali et al., 1999)."

Annotated activities:
1. activity of Reln [RNAi, cell-based assay, patch-clamp recording, pharmacological assay: PMID 24210904]
   part of: synaptic vesicle exocytosis [PMID 24210904]

Gene products: Reln